Automatic matches of the figure's words to Homo sapiens gene names (unchecked): MTOR, CCND1, CDK4, CDK6, RB1, CDK2, ESR1

Caption: Proposed model for differences observed in the Rb pathway in ER + and ER- tumors. The blue and orange colors of the Rb pathway members indicate increased or decreased expression relative to normal mammary gland derived from RNAseq data. Black framed white boxes include observed and white boxes framed in dashed frames contain proposed outcomes of Rb pathway status. A In B1/P/Rbf ER-positive tumors, binding of T121 suppresses the activity of pRb, p107 and p130 proteins, releasing E2F inhibition and allowing progression of transcription of multiple genes involved in cell cycle regulation, including increased expression of cyclin E1, p107, CDK2 and CDK4. Inhibition of p130 activity in particular may result in release of a p130 complex from the Esr1 promoter that can lead to decrease in promoter methylation and thus to increased expression of ER. High ER levels, although not contributing to tumor proliferation directly via ER pathway, can still cross-activate additional pathways, such as PI3K/AKT/mTOR that were upregulated in tumors. B B1/P basal-like ER- tumors downregulated Rb1. Loss of pRb leads to release of E2F and to transcription of cell cycle regulating genes, including increased expression of cyclin D1, p130, and p16. Additional G2/M checkpoint genes can still be repressed by various complexes that p130 and p107 form with E2F proteins. Increased expression of p130 may lead to Esr1 promoter methylation through a p130 complex on Esr1 promoter, and thus to loss of ER expression
Paper: Loss of Brca1 and Trp53 in adult mouse mammary ductal epithelium results in development of hormone receptor-positive or hormone receptor-negative tumors, depending on inactivation of Rb family proteins. Ludmila Szabova, et al. Breast Cancer Res. 2022;24:75. PMC9636824, F9
Pathway figure: Loss of Brca1 and Trp53 in adult mouse mammary ductal epithelium results in development of hormone receptor-positive or hormone receptor-negative tumors, depending on inactivation of Rb family proteins
